unm_tq262a (ZFIN:ZDB-GENE-070117-490)
GO-CAM causal activity model. Organism: Danio rerio.

Annotated activities:
- ZDB-GENE-070117-490 acts causally upstream of or within developmental pigmentation [mutant phenotype: PMID 9007256]